Organism: Homo sapiens

Steps in order:

1. NEIL1,NEIL2 displace OGG1 from AP-dsDNA
Although NEIL1 and NEIL2 have a weak 8-oxoguanine glycosylase activity, NEIL1 (and probably NEIL2) enhance OGG1 efficiency against 8-oxogunanine by displacing OGG1 from created AP (apurinic/apyrimidinic) sites and thereby increasing OGG1 turnover (Wiederhold et al. 2004, Hazra et al. 2002a and 2002b).
Reaction: NEIL1,NEIL2 + OGG1:AP-dsDNA → NEIL1,NEIL2:AP-dsDNA + OGG1
Compartment: nucleoplasm
Where:
  NEIL1,NEIL2 = any of NEIL1, NEIL2
  OGG1:AP-dsDNA = complex of AP-dsDNA, OGG1
  NEIL1,NEIL2:AP-dsDNA = complex of AP-dsDNA, NEIL1,NEIL2
References, PMID: 11904416, 15260972, 12097317
Follows, from another pathway: Excision of 8-oxoguanine by OGG1 glycosylase; Excision of FapyG by OGG1 glycosylase
Next: step 2

2. NEIL1,NEIL2 incises DNA strand 5' to the AP site
NEIL1 or NEIL2 bound to AP-dsDNA (DNA with apurinic/apyrimidinic site) act as beta/delta lyases to cleave the AP-site containing DNA strand 5' to the AP site, thus producing DNA strand with a terminal 3' phosphate (3'Pi) and a DNA strand with a terminal 5'-deoxyribosephosphate (5'dRP) (Wiederhold et al. 2004, Das et al. 2006).
Reaction: NEIL1,NEIL2:AP-dsDNA → NEIL1,NEIL2:SSB(3'Pi-5'dRP)-dsDNA
Compartment: nucleoplasm
Catalysed by: NEIL1,NEIL2:AP-dsDNA, DNA-(apurinic or apyrimidinic site) endonuclease activity (active unit: NEIL1,NEIL2) (EC 4.2.99.18)
Where:
  NEIL1,NEIL2:SSB(3'Pi-5'dRP)-dsDNA = complex of NEIL1,NEIL2, SSB(3'Pi-5'dRP)-dsDNA
References, PMID: 15260972, 16982218
Follows, from another pathway: NEIL1 cleaves DHU from damaged DNA; NEIL1 cleaves FapyA from damaged DNA; NEIL1 cleaves FapyG from damaged DNA; NEIL2 cleaves 5-OHU from damaged DNA
Next: step 3

3. NEIL1,NEIL2 recruits POLB to incised AP site
DNA polymerase beta (POLB) is recruited to the AP (apurinic/apyrimidinic) site incised by the lyase activity of NEIL1 or NEIL2. The C-terminus of NEIL1 binds the N-terminus of POLB, while the N-terminus of NEIL2 is involved in the interaction with POLB (Wiederhold et al. 2004, Das et al. 2006).
Reaction: POLB + NEIL1,NEIL2:SSB(3'Pi-5'dRP)-dsDNA → NEIL1:NEIL2:POLB:SSB(3'Pi-5'dRP)-dsDNA
Compartment: nucleoplasm
Where:
  NEIL1:NEIL2:POLB:SSB(3'Pi-5'dRP)-dsDNA = complex of POLB, NEIL1,NEIL2:SSB(3'Pi-5'dRP)-dsDNA
References, PMID: 15260972, 16982218
Next: step 4

4. POLB excises the NEIL1,NEIL2-bound AP site (5'dRP)
POLB (DNA polymerase beta) acts as a 5'-exonuclease to remove the abasic deoxyribose residue (5'dRP) generated by the DNA glycosylase and/or beta/delta lyase activity of NEIL1 or NEIL2, producing a single nucleotide gap at the SSB (single strand break) site (Wiederhold et al. 2004, Das et al. 2006). The NEIL1 or NEIL2-generated SSB has a 3' terminal phosphate (3'Pi).
Reaction: NEIL1:NEIL2:POLB:SSB(3'Pi-5'dRP)-dsDNA → NEIL1,NEIL2:POLB:SSB(3'Pi)-gap-dsDNA + SUGP
Compartment: nucleoplasm
Catalysed by: NEIL1:NEIL2:POLB:SSB(3'Pi-5'dRP)-dsDNA, DNA-(apurinic or apyrimidinic site) endonuclease activity (active unit: POLB) (EC 4.2.99.18)
Where:
  NEIL1,NEIL2:POLB:SSB(3'Pi)-gap-dsDNA = complex of POLB, NEIL1,NEIL2, SSB(3'Pi)-gap-dsDNA
  SUGP = phospho sugar
References, PMID: 15260972, 16982218
Next: step 5

5. LIG3:XRCC1 and PNKP bind NEIL1,NEIL2:POLB:SSB(3'Pi)-gap-dsDNA
LIG3:XRCC1, a complex of DNA ligase 3 and DNA repair protein XRCC1, is recruited to the single nucleotide gap at the SSB (single strand break) site bound by NEIL1 or NEIL2, and POLB, along with polynucleotide kinase/phosphatase PNKP. A large complex containing NEIL1 or NEIL2, PNKP, POLB, LIG3 and XRCC1 can be co-immunoprecipitated from cells undergoing NEIL1 or NEIL2-mediated base excision repair via single nucleotide replacement. NEIL1 interacts with POLB and LIG3 directly, but not with PNKP or XRCC1 (Wiederhold et al. 2004, Das et al. 2006). PNKP directly binds XRCC1, LIG3 and POLB, and the interaction with XRCC1 is essential for the 3'-phosphatase activity of PNKP (Whitehouse et al. 2001).
Reaction: PNKP + NEIL1,NEIL2:POLB:SSB(3'Pi)-gap-dsDNA + LIG3:XRCC1 → NEIL1,NEIL2:PNKP:POLB:LIG3:XRCC1:SSB(3'Pi)-gap-dsDNA
Compartment: nucleoplasm
Where:
  LIG3:XRCC1 = complex of XRCC1, LIG3
  NEIL1,NEIL2:PNKP:POLB:LIG3:XRCC1:SSB(3'Pi)-gap-dsDNA = complex of PNKP, NEIL1,NEIL2:POLB:SSB(3'Pi)-gap-dsDNA, LIG3:XRCC1
References, PMID: 15260972, 16982218, 11163244
Next: step 6

6. PNKP hydrolyzes the terminal 3'Pi at the NEIL1,NEIL2-generated single strand break (SSB)
PNKP, a bifunctional polynucleotide phosphatase/kinase, acts as a 3' phosphatase to remove the terminal 3' phosphate group (3'Pi) at the single strand break (SSB) generated by NEIL1 or NEIL2 beta/delta lyase activity. The presence of XRCC1 is necessary for the 3'-phosphatase activity of PNKP. The removal of the 3'Pi (generating a 3'-OH) makes the DNA with the 3'-end suitable for extension by the DNA polymerase beta (POLB) (Whitehouse et al. 2001, Wiederhold et al. 2004, Das et al. 2006).
Reaction: H2O + NEIL1,NEIL2:PNKP:POLB:LIG3:XRCC1:SSB(3'Pi)-gap-dsDNA → NEIL1,NEIL2:POLB:LIG3:XRCC1:PNKP:SSB-gap-dsDNA + Pi
Compartment: nucleoplasm
Catalysed by: NEIL1,NEIL2:PNKP:POLB:LIG3:XRCC1:SSB(3'Pi)-gap-dsDNA, polynucleotide 3'-phosphatase activity (active unit: PNKP) (EC 3.1.3.32)
Where:
  NEIL1,NEIL2:POLB:LIG3:XRCC1:PNKP:SSB-gap-dsDNA = complex of PNKP, SSB-gap-dsDNA, POLB, NEIL1,NEIL2, LIG3:XRCC1
References, PMID: 15260972, 16982218, 11163244
Next: step 7

7. POLB incorporates a single nucleotide in place of excised AP residue in NEIL1,NEIL2-mediated AP site resolution
POLB (DNA polymerase beta) incorporates a single nucleotide to extend the PNKP-processed 3' end of the single strand break (SSB) generated by the beta/delta lyase activity of NEIL1 or NEIL2. POLB thus replaces the excised AP (apurinic/apyrimidinic) deoxyribose phosphate residue (5'dRP) (Wiederhold et al. 2004, Das et al. 2006).
Reaction: NEIL1,NEIL2:POLB:LIG3:XRCC1:PNKP:SSB-gap-dsDNA + dNTP → PPi + NEIL1,NEIL2:PNKP:POLB:LIG3:XRCC1:SSB-dsDNA
Compartment: nucleoplasm
Catalysed by: NEIL1,NEIL2:POLB:LIG3:XRCC1:PNKP:SSB-gap-dsDNA, DNA-directed DNA polymerase activity (active unit: POLB) (EC 2.7.7.7)
Where:
  dNTP = 2'-deoxyribonucleoside triphosphate
  NEIL1,NEIL2:PNKP:POLB:LIG3:XRCC1:SSB-dsDNA = complex of PNKP, POLB, NEIL1,NEIL2, SSB-dsDNA, LIG3:XRCC1
References, PMID: 15260972, 16982218
Next: step 8

8. LIG3 ligates NEIL1,NEIL2-generated single strand break
After POLB (DNA polymerase beta) fills the single nucleotide gap created by the NEIL1 or NEIL2 and POLB-mediated excision of the apurinic/apyrimidinic (AP) site in a damaged DNA strand, LIG3 (DNA ligase 3) ligates the two DNA strand fragments at the single strand break (SSB), thus completing the base excision repair (Wiederhold et al. 2004, Das et al. 2006).
Reaction: NEIL1,NEIL2:PNKP:POLB:LIG3:XRCC1:SSB-dsDNA → NEIL1,NEIL2:PNKP:POLB:LIG3:XRCC1:dsDNA
Compartment: nucleoplasm
Catalysed by: NEIL1,NEIL2:PNKP:POLB:LIG3:XRCC1:SSB-dsDNA, DNA ligase activity (active unit: LIG3) (EC 6.5.1)
Where:
  NEIL1,NEIL2:PNKP:POLB:LIG3:XRCC1:dsDNA = complex of PNKP, POLB, NEIL1,NEIL2, LIG3:XRCC1, Double Strand DNA
References, PMID: 15260972, 16982218
Next: step 9

9. LIG3:XRCC1, POLB, NEIL1,NEIL2 and PNKP dissociate from the BER site
After the completion of the base excision repair (BER), NEIL1 or NEIL2, POLB, LIG3:XRCC1 and PNKP dissociate from repaired DNA (Wiederhold et al. 2004, Das et al. 2006).
Reaction: NEIL1,NEIL2:PNKP:POLB:LIG3:XRCC1:dsDNA → PNKP + POLB + NEIL1,NEIL2 + LIG3:XRCC1 + Double Strand DNA
Compartment: nucleoplasm
References, PMID: 15260972, 16982218

Participating genes (7): LIG3, NEIL1, NEIL2, OGG1, PNKP, POLB, XRCC1

Pathway: APEX1-Independent Resolution of AP Sites via the Single Nucleotide Replacement Pathway
Reactome R-HSA-5649702; GO: base-excision repair, gap-filling (GO:0006287)

Part of: Resolution of Abasic Sites (AP sites)

NEIL1 and NEIL2 have a dual DNA glycosylase and beta/delta lyase activity. The AP (apurinic/apyrimidinic) site-directed lyase activity of NEIL1 and NEIL2 is their major physiological role, as they can act on AP sites generated spontaneously or by other DNA glycosylases. NEIL1 or NEIL2 cleave the damaged DNA strand 5' to the AP site, producing a 3' phosphate terminus (3'Pi) and a 5' deoxyribose phosphate terminus (5'dRP). DNA polymerase beta (POLB) excises 5'dRP residue but is unable to add the replacement nucleotide to DNA with the 3'Pi end. PNKP, a DNA 3' phosphatase, removes 3'Pi and enables POLB to incorporate the replacement nucleotide, which is followed by ligation of repaired DNA strand by XRCC1:LIG3 complex (Whitehouse et al. 2001, Wiederhold et al. 2004, Das et al. 2006).
References, PMID: 15260972, 16982218, 11163244